Organism: Homo sapiens
Source: GPCRdb, functional category of intercellular communication
Parent category: receptor

Members (1):
1. CRHR2

Category: class b1 secretin peptide corticotropin releasing factor